2,3-trans-flavanols biosynthesis (MetaCyc pathway; reactions matched in BKMS-react)

1. (2R,3S)-catechin + NADP+ + H2O = 2,3-trans-3,4-cis-leucocyanidin + NADPH + H+
   enzyme: leucoanthocyanidin reductase (EC 1.17.1.3)
   note: leucoanthocyanidin reductase   possibly intermediate (quinone methide); natural substrates
   ids: KEGG R06532; MetaCyc RXN-1484; BRENDA BR47371
2. cis-3,4-Leucopelargonidin + NADPH + H+ <=> Afzelechin + NADP+ + H2O
   enzyme: leucoanthocyanidin reductase (EC 1.17.1.3)
   note: leucoanthocyanidin reductase   possibly intermediate (quinone methide); natural substrates
   ids: KEGG R06615; MetaCyc RXN-1481
3. Leucodelphinidin + NADPH + H+ <=> (+)-Gallocatechin + NADP+ + H2O
   enzyme: leucoanthocyanidin reductase (EC 1.17.1.3)
   note: leucoanthocyanidin reductase   possibly intermediate (quinone methide); natural substrates
   ids: KEGG R06533; MetaCyc RXN-9720
Gene names in square brackets are Swiss-Prot proteins with that EC number.